Butirosin A (cpd17706) in ModelSEED biochemistry

formula C21H45N5O12, charge 4; SMILES [NH3+]CC[C@H](O)C(=O)N[C@@H]1C[C@H]([NH3+])[C@@H](O[C@H]2O[C@H](C[NH3+])[C@@H](O)[C@H](O)[C@H]2[NH3+])[C@H](O[C@@H]2O[C@H](CO)[C@H](O)[C@H]2O)[C@H]1O; InChIKey XEQLFNPSYWZPOW-SVRMBHBBSA-R

KEGG C17585; MetaCyc CPD-14140

Formed in:
- Butirosin B <=> Butirosin A (rxn15865, EC 5.1.3.-)
- H2O [inside] + ATP [inside] + Butirosin A [inside] => ADP [inside] + Phosphate [inside] + H+ [inside] + Butirosin A [outside] (rxn18794, EC 3.6.3.44)